# MAD1L1
Organism: Homo sapiens
Identifier: Q9Y6D9
Protein name: Mitotic spindle assembly checkpoint protein MAD1

Regulation collected from pathway and interaction resources:
ATM (Serine-protein kinase ATM) activates MAD1L1 [PhosphoSite, REACH, RLIMS-P, SIGNOR, SPIKE, Sparser, iPTMnet; PMID 24728176, 26550600, 32944396, 27667906, 17525332]
TTK (Dual specificity protein kinase TTK) activates MAD1L1 [KEGG, PhosphoSite, REACH, RLIMS-P, SIGNOR, Sparser, Wang; PMID 29162720, 32202322, 28072388, 29868582, 18541701]
MAX (Protein max) activates MAD1L1 [HINT, HPRD, SIGNOR; PMID 10229200, 17418410, 9886493, 7954804]
TPR (Nucleoprotein TPR) activates MAD1L1 [HINT, SIGNOR; PMID 24581499, 31588029, 18981471]
BUB1 (Mitotic checkpoint serine/threonine-protein kinase BUB1) activates MAD1L1 [HINT, SIGNOR; PMID 34013668, 11402067]
NEK2 (Serine/threonine-protein kinase Nek2) acts on MAD1L1 [HPRD, PhosphoPoint; PMID 14978040]
PLK1 (Serine/threonine-protein kinase PLK1) activates MAD1L1 [PhosphoSite, SIGNOR, iPTMnet; PMID 18922800]
TP53 (Cellular tumor antigen p53) inhibits MAD1L1 [SPIKE; PMID 18431400]
ULK1 (Serine/threonine-protein kinase ULK1) acts on MAD1L1 [PhosphoSite, REACH; PMID 31291454]
Signalling regulators without a cited paper, each activates MAD1L1: MYB [Wang]; RPS27 [KEGG]
CEBPB (CCAAT/enhancer-binding protein beta) induces transcription of MAD1L1 [ExTRI, ReMap, TRRUST, DoRothEA confidence B; PMID 18203738, 21345218]
CEBPA (CCAAT/enhancer-binding protein alpha) induces transcription of MAD1L1 [PAZAR, TRRUST, DoRothEA confidence A; PMID 21345218]
MYCN (N-myc proto-oncogene protein) induces transcription of MAD1L1 [HTRI, HTRIdb, ReMap, DoRothEA confidence B; PMID 16093321]
RUNX1 (Runt-related transcription factor 1) regulates transcription of MAD1L1 [PAZAR, ReMap, DoRothEA confidence B; PMID 20019798]
STAT3 (Signal transducer and activator of transcription 3) induces transcription of MAD1L1 [ExTRI, HOCOMOCO, NTNU.Curated, ReMap, DoRothEA confidence C; PMID 21345218]
TP53 (Cellular tumor antigen p53) represses transcription of MAD1L1 [ARACNe-GTEx, ExTRI, PAZAR, ReMap, RegNetwork, TFactS, TRED, TRRUST, DoRothEA confidence A; PMID 12876282]
Small molecules without a cited paper, each acts on MAD1L1: 36314 [CancerDrugsDB]
Phosphorylation at Thr8 by TTK [PhosphoSite]
Phosphorylation at Ser22 by PLK1 [PhosphoSite]; TTK [PhosphoSite]
Phosphorylation at Ser29 by PLK1 [PhosphoSite]
Phosphorylation at Ser62 by TTK [PhosphoSite]
Phosphorylation at Ser214 by ATM [PhosphoSite, REACH, RLIMS-P, SIGNOR, Sparser; PMID 24728176, 27667906, 32944396]
Phosphorylation at Thr323 by TTK [PhosphoSite]
Phosphorylation at Ser546 by ULK1 [PhosphoSite, REACH; PMID 31291454]
Phosphorylation at Ser598 by TTK [PhosphoSite, REACH]
Phosphorylation at Ser610 by TTK [PhosphoSite, REACH]
Phosphorylation at Thr624 by TTK [PhosphoSite, REACH]
Phosphorylation at Thr680 by PLK1 [PhosphoSite, SIGNOR; PMID 18922800]
Phosphorylation at Thr716 by TTK [PhosphoSite, REACH, RLIMS-P, Sparser; PMID 28072388, 29868582]
Binding partners, no direction known: ALOX5 [HINT, HuRI, InnateDB, IntAct; PMID 25910212, 25416956, 32296183]; AMOTL2 [HPRD, SPIKE; PMID 16189514, 16713569]; BAG5 [HINT, HuRI, IntAct; PMID 33961781, 25416956, 32296183]; CCHCR1 [HuRI, IntAct; PMID 25416956, 32296183]; COIL [HPRD, SPIKE; PMID 16713569]; CWF19L2 [HuRI, IntAct; PMID 25416956, 32296183]; FAM131C [HPRD, SPIKE; PMID 16189514, 17145710]; LGALSL [HuRI, IntAct; PMID 25416956, 32296183]; MAD1L1 [DIP, HINT, HPRD, IntAct; PMID 22493223, 12006501, 34013668, 9546394, 16189514, 27107012]; MFAP1 [HuRI, IntAct; PMID 25416956, 32296183]; NDC80 [HPRD, SPIKE; PMID 12351790, 16713569]; NEBL [HuRI, IntAct; PMID 25416956, 31515488, 32296183]; NINL [HPRD, SPIKE; PMID 16189514]; NONO [HPRD, SPIKE; PMID 16189514, 16713569]; RNF8 [HuRI, IntAct; PMID 25416956, 31515488, 32296183]; SIN3A [HPRD, SPIKE; PMID 11106735, 16713569]; SIN3B [HINT, HPRD, SPIKE; PMID 11101889, 11370785, 16713569]; TEX11 [HPRD, SPIKE; PMID 16189514, 16713569]; TPM1 [HINT, HuRI, IntAct; PMID 25910212, 26871637, 33961781, 25416956, 32296183]; TPM3 [HINT, HuRI, IntAct; PMID 25910212, 21516116, 25416956, 32296183]; TRIM29 [HPRD, HuRI, IntAct, SPIKE; PMID 16189514, 25416956, 32296183, 16713569]; TUBGCP4 [HPRD, SPIKE; PMID 16189514]

Intercellular roles and location: intracellular